A mathematical model (Strongylocentrotus purpuratus)

- mRNA_P_Hex [cell]: initial 0; GeneID 100892136
- mRNA_P_Hnf6 [cell]: initial 0
- mRNA_P_Hox [cell]: initial 0; UniProt P13545
- mRNA_P_Kakapo [cell]: initial 0; GeneID 765824
- mRNA_P_L1 [cell]: initial 0
- mRNA_P_Lim [cell]: initial 0; GeneID 373522
- mRNA_P_Msp130 [cell]: initial 0; GeneID 373282
- mRNA_P_MspL [cell]: initial 0
- mRNA_P_Not [cell]: initial 0
- mRNA_P_Nrl [cell]: initial 0; GeneID 753578
- mRNA_P_OrCt [cell]: initial 0
- mRNA_P_Otx [cell]: initial 0
- mRNA_P_Pks [cell]: initial 0
- mRNA_P_Pmar1 [cell]: initial 0
- mRNA_P_Sm27 [cell]: initial 0
- mRNA_P_Sm30 [cell]: initial 0
- mRNA_P_Sm50 [cell]: initial 0
- mRNA_P_Snail [cell]: initial 0
- mRNA_P_SoxB1 [cell]: initial 0
- mRNA_P_SoxC [cell]: initial 0
- mRNA_P_SuTx [cell]: initial 0
- mRNA_P_TBr [cell]: initial 0; UniProt B0EYG9
- mRNA_P_Tel [cell]: initial 0
- mRNA_P_Tgif [cell]: initial 0
- mRNA_P_UbiqAlx1 [cell]: initial 0; GO:0000975
- mRNA_P_UbiqES [cell]: initial 0; GO:0000975
- mRNA_P_UbiqEts1 [cell]: initial 0; GO:0000975
- mRNA_P_UbiqHesC [cell]: initial 0; GO:0000975
- mRNA_P_UbiqHnf6 [cell]: initial 0; GO:0000975
- mRNA_P_UbiqSoxC [cell]: initial 0; GO:0000975
- mRNA_P_UbiqTel [cell]: initial 0; GO:0000975
- mRNA_P_VEGFR [cell]: initial 0; UniProt P17948 FLT1
- mRNA_P_Wnt8 [cell]: initial 0
- mRNA_P_cB [cell]: initial 0
- mRNA_P_z13 [cell]: initial 0; UniProt Q60821 Zbtb17
- ribosome [cell]: initial 1; fixed; GO:0005840
- none [Compartment.outside]: initial 0; fixed

Reactions
1. E_Gcad_Hill_Kinetic: PRE_E_Gcad [cell] => mRNA_E_Gcad [cell]
   rate = E_Gcad_S1 * P_Gcad_HillK * time^P_Gcad_HillH / (P_Gcad_theta1^P_Gcad_HillH + time^P_Gcad_HillH) + E_Gcad_S2 * P_Gcad_HillK * (1 - time^P_Gcad_HillH / (P_Gcad_theta2^P_Gcad_HillH + time^P_Gcad_HillH))
   with P_Gcad_HillH = 8, P_Gcad_HillK = 10, P_Gcad_theta1 = 1, P_Gcad_theta2 = 11
2. E_Notch_Hill_Kinetic: PRE_E_Notch [cell] => mRNA_E_Notch [cell]
   rate = E_Notch_S1 * P_Notch_HillK * time^P_Notch_HillH / (P_Notch_theta1^P_Notch_HillH + time^P_Notch_HillH) + E_Notch_S2 * P_Notch_HillK * (1 - time^P_Notch_HillH / (P_Notch_theta2^P_Notch_HillH + time^P_Notch_HillH))
   with P_Notch_HillH = 8, P_Notch_HillK = 10, P_Notch_theta1 = 21, P_Notch_theta2 = 30
3. E_Otx_Hill_Kinetic: PRE_E_Otx [cell] => mRNA_E_Otx [cell]
   rate = E_Otx_S1 * P_Otx_HillK * time^P_Otx_HillH / (P_Otx_theta1^P_Otx_HillH + time^P_Otx_HillH) + E_Otx_S2 * P_Otx_HillK * (1 - time^P_Otx_HillH / (P_Otx_theta2^P_Otx_HillH + time^P_Otx_HillH))
   with P_Otx_HillK = 10, P_Otx_HillH = 8, P_Otx_theta1 = 1, P_Otx_theta2 = 11
4. E_SoxB1_Hill_Kinetic: PRE_E_SoxB1 [cell] => mRNA_E_SoxB1 [cell]
   rate = E_SoxB1_S1 * P_SoxB1_HillK * time^P_SoxB1_HillH / (P_SoxB1_theta1^P_SoxB1_HillH + time^P_SoxB1_HillH) + E_SoxB1_S2 * P_SoxB1_HillK * (1 - time^P_SoxB1_HillH / (P_SoxB1_theta2^P_SoxB1_HillH + time^P_SoxB1_HillH))
   with P_SoxB1_theta1 = 1, P_SoxB1_theta2 = 14, P_SoxB1_HillK = 10, P_SoxB1_HillH = 8
5. E_SuH_Hill_Kinetic: PRE_E_SuH [cell] => mRNA_E_SuH [cell]
   rate = E_SuH_S1 * P_SuH_HillK * time^P_SuH_HillH / (P_SuH_theta1^P_SuH_HillH + time^P_SuH_HillH) + E_SuH_S2 * P_SuH_HillK * (1 - time^P_SuH_HillH / (P_SuH_theta2^P_SuH_HillH + time^P_SuH_HillH))
   with P_SuH_HillH = 8, P_SuH_HillK = 10, P_SuH_theta1 = 24, P_SuH_theta2 = 30
6. E_UMR_Hill_Kinetic: PRE_E_UMR [cell] => mRNA_E_UMR [cell]
   rate = E_UMR_S1 * P_UMR_HillK * time^P_UMR_HillH / (P_UMR_theta1^P_UMR_HillH + time^P_UMR_HillH) + E_UMR_S2 * P_UMR_HillK * (1 - time^P_UMR_HillH / (P_UMR_theta2^P_UMR_HillH + time^P_UMR_HillH))
   with P_UMR_HillH = 8, P_UMR_HillK = 10, P_UMR_theta1 = 15, P_UMR_theta2 = 30
7. E_UVAOtx_Hill_Kinetic: PRE_E_UVAOtx [cell] => mRNA_E_UVAOtx [cell]
   rate = E_UVAOtx_S1 * P_UVAOtx_HillK * time^P_UVAOtx_HillH / (P_UVAOtx_theta1^P_UVAOtx_HillH + time^P_UVAOtx_HillH) + E_UVAOtx_S2 * P_UVAOtx_HillK * (1 - time^P_UVAOtx_HillH / (P_UVAOtx_theta2^P_UVAOtx_HillH + time^P_UVAOtx_HillH))
   with P_UVAOtx_theta2 = 30, P_UVAOtx_theta1 = 18, P_UVAOtx_HillK = 10, P_UVAOtx_HillH = 8
8. E_UbiqSoxB1_Hill_Kinetic: PRE_E_UbiqSoxB1 [cell] => mRNA_E_UbiqSoxB1 [cell]
   rate = E_UbiqSoxB1_S1 * P_UbiqSoxB1_HillK * time^P_UbiqSoxB1_HillH / (P_UbiqSoxB1_theta1^P_UbiqSoxB1_HillH + time^P_UbiqSoxB1_HillH) + E_UbiqSoxB1_S2 * P_UbiqSoxB1_HillK * (1 - time^P_UbiqSoxB1_HillH / (P_UbiqSoxB1_theta2^P_UbiqSoxB1_HillH + time^P_UbiqSoxB1_HillH))
   with P_UbiqSoxB1_theta2 = 17, P_UbiqSoxB1_theta1 = 1, P_UbiqSoxB1_HillK = 10, P_UbiqSoxB1_HillH = 8
9. E_VEGF_Hill_Kinetic: PRE_E_VEGF [cell] => mRNA_E_VEGF [cell]
   rate = E_VEGF_S1 * P_VEGF_HillK * time^P_VEGF_HillH / (P_VEGF_theta1^P_VEGF_HillH + time^P_VEGF_HillH) + E_VEGF_S2 * P_VEGF_HillK * (1 - time^P_VEGF_HillH / (P_VEGF_theta2^P_VEGF_HillH + time^P_VEGF_HillH))
   with P_VEGF_theta2 = 30, P_VEGF_theta1 = 24, P_VEGF_HillH = 8, P_VEGF_HillK = 10
10. E_cB_Hill_Kinetic: PRE_E_cB [cell] => mRNA_E_cB [cell]
   rate = E_cB_S1 * P_cB_HillK * time^P_cB_HillH / (P_cB_theta1^P_cB_HillH + time^P_cB_HillH) + E_cB_S2 * P_cB_HillK * (1 - time^P_cB_HillH / (P_cB_theta2^P_cB_HillH + time^P_cB_HillH))
   with P_cB_theta1 = 1, P_cB_theta2 = 11, P_cB_HillH = 8, P_cB_HillK = 10
11. GENE_E_Alx1_transcription: GENE_E_Alx1 [cell] <=> mRNA_E_Alx1 [cell]
   modifiers: PROTEIN_E_Ets1 [cell] (raises the rate), PROTEIN_E_UbiqAlx1 [cell] (raises the rate), PROTEIN_E_Tgif [cell] (raises the rate), PROTEIN_E_Gcm [cell] (lowers the rate), PROTEIN_E_HesC [cell] (lowers the rate)
   rate = (k_PROTEIN_Ets1 * PROTEIN_E_Ets1 / (c_PROTEIN_Ets1 + PROTEIN_E_Ets1) + k_PROTEIN_UbiqAlx1 * PROTEIN_E_UbiqAlx1 / (c_PROTEIN_UbiqAlx1 + PROTEIN_E_UbiqAlx1) + k_PROTEIN_Tgif * PROTEIN_E_Tgif / (c_PROTEIN_Tgif + PROTEIN_E_Tgif)) * k_PROTEIN_Gcm * c_PROTEIN_Gcm / (c_PROTEIN_Gcm + PROTEIN_E_Gcm) * k_PROTEIN_HesC * c_PROTEIN_HesC / (c_PROTEIN_HesC + PROTEIN_E_HesC)
   with k_PROTEIN_UbiqAlx1 = 1, c_PROTEIN_UbiqAlx1 = 1, k_PROTEIN_Ets1 = 1, c_PROTEIN_Ets1 = 1, k_PROTEIN_Gcm = 1, c_PROTEIN_Gcm = 1, k_PROTEIN_HesC = 1, c_PROTEIN_HesC = 1, k_PROTEIN_Tgif = 1, c_PROTEIN_Tgif = 1
12. GENE_E_Apobec_transcription: GENE_E_Apobec [cell] => mRNA_E_Apobec [cell]
   modifiers: PROTEIN_E_Bra [cell] (raises the rate), PROTEIN_E_Hox [cell] (lowers the rate)
   rate = k_PROTEIN_Bra * PROTEIN_E_Bra / (c_PROTEIN_Bra + PROTEIN_E_Bra) * k_PROTEIN_Hox * c_PROTEIN_Hox / (c_PROTEIN_Hox + PROTEIN_E_Hox)
   with k_PROTEIN_Bra = 1, c_PROTEIN_Bra = 1, k_PROTEIN_Hox = 1, c_PROTEIN_Hox = 1
13. GENE_E_Blimp1_transcription: GENE_E_Blimp1 [cell] => mRNA_E_Blimp1 [cell]
   modifiers: PROTEIN_E_Otx [cell] (raises the rate), PROTEIN_E_Brn [cell] (raises the rate), PROTEIN_E_GataE [cell] (raises the rate), PROTEIN_E_nBTCF [cell] (raises the rate), PROTEIN_E_Eve [cell] (raises the rate), PROTEIN_E_Blimp1 [cell] (lowers the rate), PROTEIN_E_GroTCF [cell] (lowers the rate)
   rate = (k_PROTEIN_Otx * PROTEIN_E_Otx / (c_PROTEIN_Otx + PROTEIN_E_Otx) + k_PROTEIN_Brn * PROTEIN_E_Brn / (c_PROTEIN_Brn + PROTEIN_E_Brn) + k_PROTEIN_GataE * PROTEIN_E_GataE / (c_PROTEIN_GataE + PROTEIN_E_GataE) + k_PROTEIN_nBTCF * PROTEIN_E_nBTCF / (c_PROTEIN_nBTCF + PROTEIN_E_nBTCF) + k_PROTEIN_Eve * PROTEIN_E_Eve / (c_PROTEIN_Eve + PROTEIN_E_Eve)) * k_PROTEIN_Blimp1 * c_PROTEIN_Blimp1 / (c_PROTEIN_Blimp1 + PROTEIN_E_Blimp1) * k_PROTEIN_GroTCF * c_PROTEIN_GroTCF / (c_PROTEIN_GroTCF + PROTEIN_E_GroTCF)
   with k_PROTEIN_Blimp1 = 1, c_PROTEIN_Blimp1 = 1, k_PROTEIN_nBTCF = 1, c_PROTEIN_nBTCF = 1, k_PROTEIN_Brn = 1, c_PROTEIN_Brn = 1, k_PROTEIN_GroTCF = 1, c_PROTEIN_GroTCF = 1, k_PROTEIN_Eve = 1, c_PROTEIN_Eve = 1, k_PROTEIN_Otx = 1, c_PROTEIN_Otx = 1, k_PROTEIN_GataE = 1, c_PROTEIN_GataE = 1
14. GENE_E_Bra_transcription: GENE_E_Bra [cell] => mRNA_E_Bra [cell]
   modifiers: PROTEIN_E_GataE [cell] (raises the rate), PROTEIN_E_nBTCF [cell] (raises the rate), PROTEIN_E_Otx [cell] (raises the rate), PROTEIN_E_GroTCF [cell] (lowers the rate)
   rate = (k_PROTEIN_GataE * PROTEIN_E_GataE / (c_PROTEIN_GataE + PROTEIN_E_GataE) + k_PROTEIN_nBTCF * PROTEIN_E_nBTCF / (c_PROTEIN_nBTCF + PROTEIN_E_nBTCF) + k_PROTEIN_Otx * PROTEIN_E_Otx / (c_PROTEIN_Otx + PROTEIN_E_Otx)) * k_PROTEIN_GroTCF * c_PROTEIN_GroTCF / (c_PROTEIN_GroTCF + PROTEIN_E_GroTCF)
   with k_PROTEIN_GroTCF = 1, c_PROTEIN_GroTCF = 1, k_PROTEIN_Otx = 1, c_PROTEIN_Otx = 1, k_PROTEIN_GataE = 1, c_PROTEIN_GataE = 1, k_PROTEIN_nBTCF = 1, c_PROTEIN_nBTCF = 1
15. GENE_E_Brn_transcription: GENE_E_Brn [cell] <=> mRNA_E_Brn [cell]
   modifier: PROTEIN_E_GataE [cell] (raises the rate)
   rate = k_PROTEIN_GataE * PROTEIN_E_GataE / (c_PROTEIN_GataE + PROTEIN_E_GataE)
   with k_PROTEIN_GataE = 1, c_PROTEIN_GataE = 1
16. GENE_E_CyP_transcription: GENE_E_CyP [cell] => mRNA_E_CyP [cell]
   modifiers: PROTEIN_E_Dri [cell] (raises the rate), PROTEIN_E_Ets1 [cell] (raises the rate), PROTEIN_E_SoxB1 [cell] (lowers the rate)
   rate = (k_PROTEIN_Dri * PROTEIN_E_Dri / (c_PROTEIN_Dri + PROTEIN_E_Dri) + k_PROTEIN_Ets1 * PROTEIN_E_Ets1 / (c_PROTEIN_Ets1 + PROTEIN_E_Ets1)) * k_PROTEIN_SoxB1 * c_PROTEIN_SoxB1 / (c_PROTEIN_SoxB1 + PROTEIN_E_SoxB1)
   with k_PROTEIN_Ets1 = 1, c_PROTEIN_Ets1 = 1, k_PROTEIN_SoxB1 = 1, c_PROTEIN_SoxB1 = 1, k_PROTEIN_Dri = 1, c_PROTEIN_Dri = 1
17. GENE_E_Delta_transcription: GENE_E_Delta [cell] => mRNA_E_Delta [cell]
   modifiers: PROTEIN_E_UbiqDelta [cell] (raises the rate), PROTEIN_E_UMADelta [cell] (raises the rate), PROTEIN_E_Ets1 [cell] (raises the rate), PROTEIN_E_HesC [cell] (lowers the rate)
   rate = (k_PROTEIN_UbiqDelta * PROTEIN_E_UbiqDelta / (c_PROTEIN_UbiqDelta + PROTEIN_E_UbiqDelta) + k_PROTEIN_UMADelta * PROTEIN_E_UMADelta / (c_PROTEIN_UMADelta + PROTEIN_E_UMADelta) + k_PROTEIN_Ets1 * PROTEIN_E_Ets1 / (c_PROTEIN_Ets1 + PROTEIN_E_Ets1)) * k_PROTEIN_HesC * c_PROTEIN_HesC / (c_PROTEIN_HesC + PROTEIN_E_HesC)
   with k_PROTEIN_Ets1 = 1, c_PROTEIN_Ets1 = 1, k_PROTEIN_HesC = 1, c_PROTEIN_HesC = 1, k_PROTEIN_UbiqDelta = 1, c_PROTEIN_UbiqDelta = 1, k_PROTEIN_UMADelta = 1, c_PROTEIN_UMADelta = 1
18. GENE_E_Dpt_transcription: GENE_E_Dpt [cell] => mRNA_E_Dpt [cell]
   modifier: PROTEIN_E_Gcm [cell] (raises the rate)
   rate = k_PROTEIN_Gcm * PROTEIN_E_Gcm / (c_PROTEIN_Gcm + PROTEIN_E_Gcm)
   with k_PROTEIN_Gcm = 1, c_PROTEIN_Gcm = 1
19. GENE_E_Dri_transcription: GENE_E_Dri [cell] => mRNA_E_Dri [cell]
   modifiers: PROTEIN_E_Alx1 [cell] (raises the rate), PROTEIN_E_Ets1 [cell] (raises the rate)
   rate = k_PROTEIN_Alx1 * PROTEIN_E_Alx1 / (c_PROTEIN_Alx1 + PROTEIN_E_Alx1) + k_PROTEIN_Ets1 * PROTEIN_E_Ets1 / (c_PROTEIN_Ets1 + PROTEIN_E_Ets1)
   with k_PROTEIN_Ets1 = 1, c_PROTEIN_Ets1 = 1, k_PROTEIN_Alx1 = 1, c_PROTEIN_Alx1 = 1
20. GENE_E_ES_transcription: GENE_E_ES [cell] => mRNA_E_ES [cell]
   modifiers: PROTEIN_E_Dri [cell] (raises the rate), PROTEIN_E_UbiqES [cell] (raises the rate), PROTEIN_E_HesC [cell] (lowers the rate)
   rate = (k_PROTEIN_Dri * PROTEIN_E_Dri / (c_PROTEIN_Dri + PROTEIN_E_Dri) + k_PROTEIN_UbiqES * PROTEIN_E_UbiqES / (c_PROTEIN_UbiqES + PROTEIN_E_UbiqES)) * k_PROTEIN_HesC * c_PROTEIN_HesC / (c_PROTEIN_HesC + PROTEIN_E_HesC)
   with k_PROTEIN_UbiqES = 1, c_PROTEIN_UbiqES = 1, k_PROTEIN_HesC = 1, c_PROTEIN_HesC = 1, k_PROTEIN_Dri = 1, c_PROTEIN_Dri = 1
21. GENE_E_Endo16_transcription: GENE_E_Endo16 [cell] => mRNA_E_Endo16 [cell]
   modifiers: PROTEIN_E_Otx [cell] (raises the rate), PROTEIN_E_Brn [cell] (raises the rate)
   rate = k_PROTEIN_Otx * PROTEIN_E_Otx / (c_PROTEIN_Otx + PROTEIN_E_Otx) + k_PROTEIN_Brn * PROTEIN_E_Brn / (c_PROTEIN_Brn + PROTEIN_E_Brn)
   with k_PROTEIN_Otx = 1, c_PROTEIN_Otx = 1, k_PROTEIN_Brn = 1, c_PROTEIN_Brn = 1
22. GENE_E_Erg_transcription: GENE_E_Erg [cell] => mRNA_E_Erg [cell]
   modifiers: PROTEIN_E_TBr [cell] (raises the rate), PROTEIN_E_Ets1 [cell] (raises the rate), PROTEIN_E_Hex [cell] (raises the rate)
   rate = k_PROTEIN_TBr * PROTEIN_E_TBr / (c_PROTEIN_TBr + PROTEIN_E_TBr) + k_PROTEIN_Ets1 * PROTEIN_E_Ets1 / (c_PROTEIN_Ets1 + PROTEIN_E_Ets1) + k_PROTEIN_Hex * PROTEIN_E_Hex / (c_PROTEIN_Hex + PROTEIN_E_Hex)
   with k_PROTEIN_Ets1 = 1, c_PROTEIN_Ets1 = 1, k_PROTEIN_Hex = 1, c_PROTEIN_Hex = 1, k_PROTEIN_TBr = 1, c_PROTEIN_TBr = 1
23. GENE_E_Ets1_transcription: GENE_E_Ets1 [cell] => mRNA_E_Ets1 [cell]
   modifiers: PROTEIN_E_UbiqEts1 [cell] (raises the rate), PROTEIN_E_HesC [cell] (lowers the rate)
   rate = k_PROTEIN_UbiqEts1 * PROTEIN_E_UbiqEts1 / (c_PROTEIN_UbiqEts1 + PROTEIN_E_UbiqEts1) * k_PROTEIN_HesC * c_PROTEIN_HesC / (c_PROTEIN_HesC + PROTEIN_E_HesC)
   with k_PROTEIN_UbiqEts1 = 1, c_PROTEIN_UbiqEts1 = 1, k_PROTEIN_HesC = 1, c_PROTEIN_HesC = 1
24. GENE_E_Eve_transcription: GENE_E_Eve [cell] => mRNA_E_Eve [cell]
   modifiers: PROTEIN_E_Blimp1 [cell] (raises the rate), PROTEIN_E_nBTCF [cell] (raises the rate), PROTEIN_E_GroTCF [cell] (lowers the rate), PROTEIN_E_Hox [cell] (lowers the rate)
   rate = (k_PROTEIN_Blimp1 * PROTEIN_E_Blimp1 / (c_PROTEIN_Blimp1 + PROTEIN_E_Blimp1) + k_PROTEIN_nBTCF * PROTEIN_E_nBTCF / (c_PROTEIN_nBTCF + PROTEIN_E_nBTCF)) * k_PROTEIN_GroTCF * c_PROTEIN_GroTCF / (c_PROTEIN_GroTCF + PROTEIN_E_GroTCF) * k_PROTEIN_Hox * c_PROTEIN_Hox / (c_PROTEIN_Hox + PROTEIN_E_Hox)
   with k_PROTEIN_GroTCF = 1, c_PROTEIN_GroTCF = 1, k_PROTEIN_Blimp1 = 1, c_PROTEIN_Blimp1 = 1, k_PROTEIN_nBTCF = 1, c_PROTEIN_nBTCF = 1, k_PROTEIN_Hox = 1, c_PROTEIN_Hox = 1
25. GENE_E_Ficolin_transcription: GENE_E_Ficolin [cell] => mRNA_E_Ficolin [cell]
   modifiers: PROTEIN_E_Ets1 [cell] (raises the rate), PROTEIN_E_Hnf6 [cell] (raises the rate), PROTEIN_E_Hex [cell] (raises the rate), PROTEIN_E_Erg [cell] (raises the rate)
   rate = k_PROTEIN_Ets1 * PROTEIN_E_Ets1 / (c_PROTEIN_Ets1 + PROTEIN_E_Ets1) + k_PROTEIN_Hnf6 * PROTEIN_E_Hnf6 / (c_PROTEIN_Hnf6 + PROTEIN_E_Hnf6) + k_PROTEIN_Hex * PROTEIN_E_Hex / (c_PROTEIN_Hex + PROTEIN_E_Hex) + k_PROTEIN_Erg * PROTEIN_E_Erg / (c_PROTEIN_Erg + PROTEIN_E_Erg)
   with k_PROTEIN_Ets1 = 1, c_PROTEIN_Ets1 = 1, k_PROTEIN_Hex = 1, c_PROTEIN_Hex = 1, k_PROTEIN_Erg = 1, c_PROTEIN_Erg = 1, k_PROTEIN_Hnf6 = 1, c_PROTEIN_Hnf6 = 1
26. GENE_E_FoxA_transcription: GENE_E_FoxA [cell] => mRNA_E_FoxA [cell]
   modifiers: PROTEIN_E_GataE [cell] (raises the rate), PROTEIN_E_nBTCF [cell] (raises the rate), PROTEIN_E_Otx [cell] (raises the rate), PROTEIN_E_Bra [cell] (raises the rate), PROTEIN_E_Tgif [cell] (raises the rate), PROTEIN_E_GroTFC [cell] (lowers the rate), PROTEIN_E_FoxA [cell] (lowers the rate)
   rate = (k_PROTEIN_GataE * PROTEIN_E_GataE / (c_PROTEIN_GataE + PROTEIN_E_GataE) + k_PROTEIN_nBTCF * PROTEIN_E_nBTCF / (c_PROTEIN_nBTCF + PROTEIN_E_nBTCF) + k_PROTEIN_Otx * PROTEIN_E_Otx / (c_PROTEIN_Otx + PROTEIN_E_Otx) + k_PROTEIN_Bra * PROTEIN_E_Bra / (c_PROTEIN_Bra + PROTEIN_E_Bra) + k_PROTEIN_Tgif * PROTEIN_E_Tgif / (c_PROTEIN_Tgif + PROTEIN_E_Tgif)) * k_PROTEIN_GroTFC * c_PROTEIN_GroTFC / (c_PROTEIN_GroTFC + PROTEIN_E_GroTFC) * k_PROTEIN_FoxA * c_PROTEIN_FoxA / (c_PROTEIN_FoxA + PROTEIN_E_FoxA)
   with k_PROTEIN_GroTFC = 1, c_PROTEIN_GroTFC = 1, k_PROTEIN_FoxA = 1, c_PROTEIN_FoxA = 1, k_PROTEIN_nBTCF = 1, c_PROTEIN_nBTCF = 1, k_PROTEIN_Tgif = 1, c_PROTEIN_Tgif = 1, k_PROTEIN_Bra = 1, c_PROTEIN_Bra = 1, k_PROTEIN_Otx = 1, c_PROTEIN_Otx = 1, k_PROTEIN_GataE = 1, c_PROTEIN_GataE = 1
27. GENE_E_FoxB_transcription: GENE_E_FoxB [cell] => mRNA_E_FoxB [cell]
   modifiers: PROTEIN_E_Alx1 [cell] (raises the rate), PROTEIN_E_Ets1 [cell] (raises the rate), PROTEIN_E_TBr [cell] (raises the rate), PROTEIN_E_Dri [cell] (raises the rate), PROTEIN_E_FoxB [cell] (lowers the rate)
   rate = (k_PROTEIN_Alx1 * PROTEIN_E_Alx1 / (c_PROTEIN_Alx1 + PROTEIN_E_Alx1) + k_PROTEIN_Ets1 * PROTEIN_E_Ets1 / (c_PROTEIN_Ets1 + PROTEIN_E_Ets1) + k_PROTEIN_TBr * PROTEIN_E_TBr / (c_PROTEIN_TBr + PROTEIN_E_TBr) + k_PROTEIN_Dri * PROTEIN_E_Dri / (c_PROTEIN_Dri + PROTEIN_E_Dri)) * k_PROTEIN_FoxB * c_PROTEIN_FoxB / (c_PROTEIN_FoxB + PROTEIN_E_FoxB)
   with k_PROTEIN_Ets1 = 1, c_PROTEIN_Ets1 = 1, k_PROTEIN_Dri = 1, c_PROTEIN_Dri = 1, k_PROTEIN_TBr = 1, c_PROTEIN_TBr = 1, k_PROTEIN_FoxB = 1, c_PROTEIN_FoxB = 1, k_PROTEIN_Alx1 = 1, c_PROTEIN_Alx1 = 1
28. GENE_E_FoxN23_transcription: GENE_E_FoxN23 [cell] => mRNA_E_FoxN23 [cell]
   modifier: PROTEIN_E_nBTCF [cell] (raises the rate)
   rate = k_PROTEIN_nBTCF * PROTEIN_E_nBTCF / (c_PROTEIN_nBTCF + PROTEIN_E_nBTCF)
   with k_PROTEIN_nBTCF = 1, c_PROTEIN_nBTCF = 1
29. GENE_E_FoxO_transcription: GENE_E_FoxO [cell] => mRNA_E_FoxO [cell]
   modifiers: PROTEIN_E_Ets1 [cell] (raises the rate), PROTEIN_E_Hex [cell] (raises the rate), PROTEIN_E_Tgif [cell] (raises the rate), PROTEIN_E_Erg [cell] (raises the rate)
   rate = k_PROTEIN_Ets1 * PROTEIN_E_Ets1 / (c_PROTEIN_Ets1 + PROTEIN_E_Ets1) + k_PROTEIN_Hex * PROTEIN_E_Hex / (c_PROTEIN_Hex + PROTEIN_E_Hex) + k_PROTEIN_Tgif * PROTEIN_E_Tgif / (c_PROTEIN_Tgif + PROTEIN_E_Tgif) + k_PROTEIN_Erg * PROTEIN_E_Erg / (c_PROTEIN_Erg + PROTEIN_E_Erg)
   with k_PROTEIN_Ets1 = 1, c_PROTEIN_Ets1 = 1, k_PROTEIN_Hex = 1, c_PROTEIN_Hex = 1, k_PROTEIN_Erg = 1, c_PROTEIN_Erg = 1, k_PROTEIN_Tgif = 1, c_PROTEIN_Tgif = 1
30. GENE_E_FvMo_transcription: GENE_E_FvMo [cell] => mRNA_E_FvMo [cell]
   modifiers: PROTEIN_E_Gcm [cell] (raises the rate), PROTEIN_E_GataE [cell] (raises the rate)
   rate = k_PROTEIN_Gcm * PROTEIN_E_Gcm / (c_PROTEIN_Gcm + PROTEIN_E_Gcm) + k_PROTEIN_GataE * PROTEIN_E_GataE / (c_PROTEIN_GataE + PROTEIN_E_GataE)
   with k_PROTEIN_GataE = 1, c_PROTEIN_GataE = 1, k_PROTEIN_Gcm = 1, c_PROTEIN_Gcm = 1
31. GENE_E_GataC_transcription: GENE_E_GataC [cell] => mRNA_E_GataC [cell]
   modifiers: PROTEIN_E_GataE [cell] (raises the rate), PROTEIN_E_Hnf6 [cell] (raises the rate), PROTEIN_GCM [cell] (raises the rate), PROTEIN_E_GataC [cell] (lowers the rate)
   rate = (k_PROTEIN_GataE * PROTEIN_E_GataE / (c_PROTEIN_GataE + PROTEIN_E_GataE) + k_PROTEIN_Hnf6 * PROTEIN_E_Hnf6 / (c_PROTEIN_Hnf6 + PROTEIN_E_Hnf6) + k_PROTEIN_GCM * PROTEIN_GCM / (c_PROTEIN_GCM + PROTEIN_GCM)) * k_PROTEIN_GataC * c_PROTEIN_GataC / (c_PROTEIN_GataC + PROTEIN_E_GataC)
   with k_PROTEIN_GataC = 1, c_PROTEIN_GataC = 1, k_PROTEIN_GCM = 1, c_PROTEIN_GCM = 1, k_PROTEIN_GataE = 1, c_PROTEIN_GataE = 1, k_PROTEIN_Hnf6 = 1, c_PROTEIN_Hnf6 = 1
32. GENE_E_GataE_transcription: GENE_E_GataE [cell] => mRNA_E_GataE [cell]
   modifiers: PROTEIN_E_Otx [cell] (raises the rate), PROTEIN_E_SuHN [cell] (raises the rate), PROTEIN_E_Hox [cell] (lowers the rate)
   rate = (k_PROTEIN_Otx * PROTEIN_E_Otx / (c_PROTEIN_Otx + PROTEIN_E_Otx) + k_PROTEIN_SuHN * PROTEIN_E_SuHN / (c_PROTEIN_SuHN + PROTEIN_E_SuHN)) * k_PROTEIN_Hox * c_PROTEIN_Hox / (c_PROTEIN_Hox + PROTEIN_E_Hox)
   with k_PROTEIN_Otx = 1, c_PROTEIN_Otx = 1, k_PROTEIN_Hox = 1, c_PROTEIN_Hox = 1, k_PROTEIN_SuHN = 1, c_PROTEIN_SuHN = 1
33. GENE_E_Gcad_transcription: GENE_E_Gcad [cell] => mRNA_E_Gcad [cell]
   modifiers: PROTEIN_E_UbiqGcad [cell] (raises the rate), PROTEIN_E_Snail [cell] (lowers the rate)
   rate = k_PROTEIN_UbiqGcad * PROTEIN_E_UbiqGcad / (c_PROTEIN_UbiqGcad + PROTEIN_E_UbiqGcad) * k_PROTEIN_Snail * c_PROTEIN_Snail / (c_PROTEIN_Snail + PROTEIN_E_Snail)
   with k_PROTEIN_Snail = 1, c_PROTEIN_Snail = 1, k_PROTEIN_UbiqGcad = 1, c_PROTEIN_UbiqGcad = 1
34. GENE_E_Gcm_transcription: GENE_E_Gcm [cell] => mRNA_E_Gcm [cell]
   modifiers: PROTEIN_E_nBTCF [cell] (raises the rate), PROTEIN_E_SuHN [cell] (raises the rate), PROTEIN_E_Gcm [cell] (raises the rate), PROTEIN_E_GroTCF [cell] (lowers the rate), PROTEIN_E_FoxA [cell] (lowers the rate), PROTEIN_E_Alx1 [cell] (lowers the rate)
   rate = (k_PROTEIN_nBTCF * PROTEIN_E_nBTCF / (c_PROTEIN_nBTCF + PROTEIN_E_nBTCF) + k_PROTEIN_SuHN * PROTEIN_E_SuHN / (c_PROTEIN_SuHN + PROTEIN_E_SuHN) + k_PROTEIN_Gcm * PROTEIN_E_Gcm / (c_PROTEIN_Gcm + PROTEIN_E_Gcm)) * k_PROTEIN_GroTCF * c_PROTEIN_GroTCF / (c_PROTEIN_GroTCF + PROTEIN_E_GroTCF) * k_PROTEIN_FoxA * c_PROTEIN_FoxA / (c_PROTEIN_FoxA + PROTEIN_E_FoxA) * k_PROTEIN_Alx1 * c_PROTEIN_Alx1 / (c_PROTEIN_Alx1 + PROTEIN_E_Alx1)
   with k_PROTEIN_FoxA = 1, c_PROTEIN_FoxA = 1, k_PROTEIN_nBTCF = 1, c_PROTEIN_nBTCF = 1, k_PROTEIN_Alx1 = 1, c_PROTEIN_Alx1 = 1, k_PROTEIN_GroTCF = 1, c_PROTEIN_GroTCF = 1, k_PROTEIN_SuHN = 1, c_PROTEIN_SuHN = 1, k_PROTEIN_Gcm = 1, c_PROTEIN_Gcm = 1
35. GENE_E_Gelsolin_transcription: GENE_E_Gelsolin [cell] => mRNA_E_Gelsolin [cell]
   modifier: PROTEIN_E_Bra [cell] (raises the rate)
   rate = k_PROTEIN_Bra * PROTEIN_E_Bra / (c_PROTEIN_Bra + PROTEIN_E_Bra)
   with k_PROTEIN_Bra = 1, c_PROTEIN_Bra = 1
36. GENE_E_HesC_transcription: GENE_E_HesC [cell] => mRNA_E_HesC [cell]
   modifiers: PROTEIN_E_UbiqHesC [cell] (raises the rate), PROTEIN_E_Pmar1 [cell] (lowers the rate)
   rate = k_PROTEIN_UbiqHesC * PROTEIN_E_UbiqHesC / (c_PROTEIN_UbiqHesC + PROTEIN_E_UbiqHesC) * k_PROTEIN_Pmar1 * c_PROTEIN_Pmar1 / (c_PROTEIN_Pmar1 + PROTEIN_E_Pmar1)
   with k_PROTEIN_UbiqHesC = 1, c_PROTEIN_UbiqHesC = 1, k_PROTEIN_Pmar1 = 1, c_PROTEIN_Pmar1 = 1
37. GENE_E_Hex_transcription: GENE_E_Hex [cell] => mRNA_E_Hex [cell]
   modifiers: PROTEIN_E_Tgif [cell] (raises the rate), PROTEIN_E_Ets1 [cell] (raises the rate), PROTEIN_E_Erg [cell] (raises the rate)
   rate = k_PROTEIN_Tgif * PROTEIN_E_Tgif / (c_PROTEIN_Tgif + PROTEIN_E_Tgif) + k_PROTEIN_Ets1 * PROTEIN_E_Ets1 / (c_PROTEIN_Ets1 + PROTEIN_E_Ets1) + k_PROTEIN_Erg * PROTEIN_E_Erg / (c_PROTEIN_Erg + PROTEIN_E_Erg)
   with k_PROTEIN_Ets1 = 1, c_PROTEIN_Ets1 = 1, k_PROTEIN_Erg = 1, c_PROTEIN_Erg = 1, k_PROTEIN_Tgif = 1, c_PROTEIN_Tgif = 1
38. GENE_E_Hnf6_transcription: GENE_E_Hnf6 [cell] => mRNA_E_Hnf6 [cell]
   modifier: PROTEIN_E_UbiqHnf6 [cell] (raises the rate)
   rate = k_PROTEIN_UbiqHnf6 * PROTEIN_E_UbiqHnf6 / (c_PROTEIN_UbiqHnf6 + PROTEIN_E_UbiqHnf6)
   with k_PROTEIN_UbiqHnf6 = 1, c_PROTEIN_UbiqHnf6 = 1
39. GENE_E_Hox_transcription: GENE_E_Hox [cell] => mRNA_E_Hox [cell]
   modifiers: PROTEIN_E_Blimp1 [cell] (raises the rate), PROTEIN_E_nBTCF [cell] (raises the rate), PROTEIN_E_Eve [cell] (raises the rate), PROTEIN_E_Otx [cell] (raises the rate), PROTEIN_E_GroTCF [cell] (lowers the rate)
   rate = (k_PROTEIN_Blimp1 * PROTEIN_E_Blimp1 / (c_PROTEIN_Blimp1 + PROTEIN_E_Blimp1) + k_PROTEIN_nBTCF * PROTEIN_E_nBTCF / (c_PROTEIN_nBTCF + PROTEIN_E_nBTCF) + k_PROTEIN_Eve * PROTEIN_E_Eve / (c_PROTEIN_Eve + PROTEIN_E_Eve) + k_PROTEIN_Otx * PROTEIN_E_Otx / (c_PROTEIN_Otx + PROTEIN_E_Otx)) * k_PROTEIN_GroTCF * c_PROTEIN_GroTCF / (c_PROTEIN_GroTCF + PROTEIN_E_GroTCF)
   with k_PROTEIN_GroTCF = 1, c_PROTEIN_GroTCF = 1, k_PROTEIN_Blimp1 = 1, c_PROTEIN_Blimp1 = 1, k_PROTEIN_Otx = 1, c_PROTEIN_Otx = 1, k_PROTEIN_Eve = 1, c_PROTEIN_Eve = 1, k_PROTEIN_nBTCF = 1, c_PROTEIN_nBTCF = 1
40. GENE_E_Kakapo_transcription: GENE_E_Kakapo [cell] => mRNA_E_Kakapo [cell]
   modifier: PROTEIN_E_Bra [cell] (raises the rate)
   rate = k_PROTEIN_Bra * PROTEIN_E_Bra / (c_PROTEIN_Bra + PROTEIN_E_Bra)
   with k_PROTEIN_Bra = 1, c_PROTEIN_Bra = 1
41. GENE_E_Lim_transcription: GENE_E_Lim [cell] => mRNA_E_Lim [cell]
   modifiers: PROTEIN_E_GataE [cell] (raises the rate), PROTEIN_E_Otx [cell] (raises the rate)
   rate = k_PROTEIN_GataE * PROTEIN_E_GataE / (c_PROTEIN_GataE + PROTEIN_E_GataE) + k_PROTEIN_Otx * PROTEIN_E_Otx / (c_PROTEIN_Otx + PROTEIN_E_Otx)
   with k_PROTEIN_Otx = 1, c_PROTEIN_Otx = 1, k_PROTEIN_GataE = 1, c_PROTEIN_GataE = 1
42. GENE_E_Msp130_transcription: GENE_E_Msp130 [cell] => mRNA_E_Msp130 [cell]
   modifiers: PROTEIN_E_Hnf6 [cell] (raises the rate), PROTEIN_E_FoxB [cell] (raises the rate), PROTEIN_E_Ets1 [cell] (raises the rate), PROTEIN_E_Alx1 [cell] (raises the rate), PROTEIN_E_Hex [cell] (raises the rate), PROTEIN_E_TBr [cell] (raises the rate), PROTEIN_E_Erg [cell] (raises the rate)
   rate = k_PROTEIN_Hnf6 * PROTEIN_E_Hnf6 / (c_PROTEIN_Hnf6 + PROTEIN_E_Hnf6) + k_PROTEIN_FoxB * PROTEIN_E_FoxB / (c_PROTEIN_FoxB + PROTEIN_E_FoxB) + k_PROTEIN_Ets1 * PROTEIN_E_Ets1 / (c_PROTEIN_Ets1 + PROTEIN_E_Ets1) + k_PROTEIN_Alx1 * PROTEIN_E_Alx1 / (c_PROTEIN_Alx1 + PROTEIN_E_Alx1) + k_PROTEIN_Hex * PROTEIN_E_Hex / (c_PROTEIN_Hex + PROTEIN_E_Hex) + k_PROTEIN_TBr * PROTEIN_E_TBr / (c_PROTEIN_TBr + PROTEIN_E_TBr) + k_PROTEIN_Erg * PROTEIN_E_Erg / (c_PROTEIN_Erg + PROTEIN_E_Erg)
   with k_PROTEIN_FoxB = 1, c_PROTEIN_FoxB = 1, k_PROTEIN_Hex = 1, c_PROTEIN_Hex = 1, k_PROTEIN_Alx1 = 1, c_PROTEIN_Alx1 = 1, k_PROTEIN_Erg = 1, c_PROTEIN_Erg = 1, k_PROTEIN_Ets1 = 1, c_PROTEIN_Ets1 = 1, k_PROTEIN_TBr = 1, c_PROTEIN_TBr = 1, k_PROTEIN_Hnf6 = 1, c_PROTEIN_Hnf6 = 1
43. GENE_E_MspL_transcription: GENE_E_MspL [cell] => mRNA_E_MspL [cell]
   modifiers: PROTEIN_E_Ets1 [cell] (raises the rate), PROTEIN_E_Alx1 [cell] (raises the rate), PROTEIN_E_VEGFSignal [cell] (raises the rate), PROTEIN_E_Hex [cell] (raises the rate), PROTEIN_E_Erg [cell] (raises the rate)
   rate = k_PROTEIN_Ets1 * PROTEIN_E_Ets1 / (c_PROTEIN_Ets1 + PROTEIN_E_Ets1) + k_PROTEIN_Alx1 * PROTEIN_E_Alx1 / (c_PROTEIN_Alx1 + PROTEIN_E_Alx1) + k_PROTEIN_VEGFSignal * PROTEIN_E_VEGFSignal / (c_PROTEIN_VEGFSignal + PROTEIN_E_VEGFSignal) + k_PROTEIN_Hex * PROTEIN_E_Hex / (c_PROTEIN_Hex + PROTEIN_E_Hex) + k_PROTEIN_Erg * PROTEIN_E_Erg / (c_PROTEIN_Erg + PROTEIN_E_Erg)
   with k_PROTEIN_Hex = 1, c_PROTEIN_Hex = 1, k_PROTEIN_Ets1 = 1, c_PROTEIN_Ets1 = 1, k_PROTEIN_VEGFSignal = 1, c_PROTEIN_VEGFSignal = 1, k_PROTEIN_Erg = 1, c_PROTEIN_Erg = 1, k_PROTEIN_Alx1 = 1, c_PROTEIN_Alx1 = 1

This is Kuhn2009_EndoMesodermNetwork (BioModels BIOMD0000000235).

Organism: Strongylocentrotus purpuratus
Publication: PMID 19698179
Annotated as: KEGG spu04310, KEGG spu04330, GO:0042663, GO:0060070, GO:0007219

This a model from the article:
Monte Carlo analysis of an ODE Model of the Sea Urchin Endomesoderm Network.
Kühn C, Wierling C, Kühn A, Klipp E, Panopoulou G, Lehrach H, Poustka AJ. BMC Syst Biol.2009 Aug 23;3:83. 19698179,
Abstract:
BACKGROUND: Gene Regulatory Networks (GRNs) control the differentiation, specification and function of cells at the genomic level. The levels of interactions within large GRNs are of enormous depth and complexity. Details about many GRNs are emerging, but in most cases it is unknown to what extent they control a given process, i.e. the grade of completeness is uncertain. This uncertainty stems from limited experimental data, which is the main bottleneck for creating detailed dynamical models of cellular processes. Parameter estimation for each node is often infeasible for very large GRNs. We propose a method, based on random parameter estimations through Monte-Carlo simulations to measure completeness grades of GRNs. RESULTS: We developed a heuristic to assess the completeness of large GRNs, using ODE simulations under different conditions and randomly sampled parameter sets to detect parameter-invariant effects of perturbations. To test this heuristic, we constructed the first ODE model of the whole sea urchin endomesoderm GRN, one of the best studied large GRNs. We find that nearly 48% of the parameter-invariant effects correspond with experimental data, which is 65% of the expected optimal agreement obtained from a submodel for which kinetic parameters were estimated and used for simulations. Randomized versions of the model reproduce only 23.5% of the experimental data. CONCLUSION: The method described in this paper enables an evaluation of network topologies of GRNs without requiring any parameter values. The benefit of this method is exemplified in the first mathematical analysis of the complete Endomesoderm Network Model. The predictions we provide deliver candidate nodes in the network that are likely to be erroneous or miss unknown connections, which may need additional experiments to improve the network topology. This mathematical model can serve as a scaffold for detailed and more realistic models. We propose that our method can be used to assess a completeness grade of any GRN. This could be especially useful for GRNs involved in human diseases, where often the amount of connectivity is unknown and/or many genes/interactions are missing.
The paper describes several models, Mi, i=1...n, where M0 correspond to the unperturbed model and all the others correspond to the perturbed model. This model is the unperturbed model. The model reproduces figure 5 of the reference publication. The figures were generated by running 1 simulation, whereas in the paper the plotted values are the means of 800 simulations using randomly samples parameter sets. Additional information from the Author: The parameter that were randomly samples are the transcription parameters c_Proteins... and k_Proteins. The parameter were sampled from a lognormal distribution with sigma = 1.5 and mu = 0.5 (part 2 of 10)